Reaction catalysed:
- Selective cleavage of Lys(or Arg)-|-Ile bond in complement subcomponent C1s to form the active form of C1s (EC 3.4.21.42)

Swiss-Prot proteins (6 in 5 organisms):
- Homo sapiens (Human): C1R (P00736)
- Macaca fascicularis (Crab-eating macaque) (Cynomolgus monkey): C1R (Q4R577)
- Mus musculus (Mouse): C1ra (Q8CG16), C1rb (Q8CFG9)
- Pan troglodytes (Chimpanzee): C1R (Q5R1W3)
- Pongo abelii (Sumatran orangutan) (Pongo pygmaeus abelii): C1R (Q5R544)

This is EC 3.4.21.41, complement subcomponent C1r.
Class: Hydrolases (EC 3.-.-.-) > Acting on peptide bonds (peptidases) (EC 3.4.-.-) > Serine endopeptidases (EC 3.4.21.-)
Comments:
- Activates C1s by proteolytic cleavage so that it can, in turn, activate C2 and C4.
- Activated from proenzyme C1r in plasma by autocatalytic mechanism during activation of the complement system by the 'classical' route.
- Belongs to peptidase family S1.
